CDC7 (Homo sapiens): relations recorded in HumanCyc
The pairs below are inferred automatically from reactions and complexes. Any citations are for those, not for the pair itself.

CDC7 catalyses a step that follows the step catalysed by OGA [PMID 11788610].